MNXR180749: 1,2-diacyl-sn-glycerol acylhydrolase (18:1(11Z)/18:1(11Z))

Reaction: 1,2-Diacyl-sn-glycerol (1,2-di-(11Z)-octadecenoyl, 18:1(11Z)/18:1(11Z)) (MNXM145577) + H2O (WATER) = 1-monoacylglycerol (18:1(11Z)) (MNXM147359) + octadecenoate (MNXM65309)
Not balanced or not checked.
Compounds:
- 1,2-Diacyl-sn-glycerol (1,2-di-(11Z)-octadecenoyl, 18:1(11Z)/18:1(11Z)) (MNXM145577; biggM:12dgr18111Z18111Z)
- H2O (WATER; mnx:WATER), H2O, charge 0, SMILES [H]O[H]
- 1-monoacylglycerol (18:1(11Z)) (MNXM147359; biggM:mag18111Z)
- octadecenoate (MNXM65309; chebi:78049), CO2*, charge -1, SMILES [*]C(=O)[O-]

The same reaction in each source database:
- ModelSEED rxn34872 (1,2-diacyl-sn-glycerol acylhydrolase (18:1(11Z)/18:1(11Z)); R_DAGAH18111Z18111Z): H2O + 1,2-Diacyl-sn-glycerol (1,2-di-(11Z)-octadecenoyl, 18:1(11Z)/18:1(11Z)) = H+ + octadecenoate + 1-monoacylglycerol (18:1(11Z))
